MNXR113307: (3S)-2,3-epoxy-2,3-dihydrosqualene mutase (cyclizing, friedelin-forming)

Reaction: friedelin = (S)-2,3-epoxysqualene
Mass and charge balanced.
EC numbers: 5.4.99.50 (friedelin synthase)

The same reaction in each source database:
- KEGG R09910 ((3S)-2,3-epoxy-2,3-dihydrosqualene mutase (cyclizing, friedelin-forming)): (S)-2,3-Epoxysqualene <=> Friedelin
- MetaCyc RXN-12101: (3S)-2,3-epoxy-2,3-dihydrosqualene => friedelin
- Rhea 31863: (S)-2,3-epoxysqualene = friedelin
- ModelSEED rxn16748 ((3S)-2,3-epoxy-2,3-dihydrosqualene mutase (cyclizing, friedelin-forming); R09910; friedelin synthase): Squalene 2,3-oxide = Friedelin
